Automatic matches of the figure's words to Homo sapiens gene names (unchecked): LOX, RB1, KEAP1, BAX, VCAM1, ICAM1

Caption: The regulatory mechanisms of ginsenosides in HUVEC. (1) Compound K(CK) and ginsenoside Rb1 (Rb1) similarly regulate the expression of Bcl-2 by inhibiting the phosphorylation of p38 and JNK to regulate the role of mitochondria in anti-apoptosis induced by TNFα or by Ox-LDL. (2) Ginsenoside F1 improves the expression of A20 by targeting A20 when induced by Ox-LDL, which inhibits the inflammatory factors secreted by the NF-κB pathway and cell adhesion molecules, suppresses the adhesion of monocytes to ECs, and inhibits the inflammatory response. (3) Ginsenoside Rg2 could inhibit the inflammatory factors secreted by the NF-κB pathway and cell adhesion molecules when induced by LPS. (4) Rb1 can active the Nrf2-HO-1 pathway and then suppress the ROS-VCAM-1 pathway to protect from aggrevating AS. (5) Rb1 could activate the PI3K/Akt pathway by targeting GPER and then suppress the apoptosis and inflammation. (6) Rb1 can suppress the expression of miR-33a and then improve the expression of PEDF to alleviate the angiogenesis.
Paper: Functional roles and mechanisms of ginsenosides from Panax ginseng in atherosclerosis. Qianqian Xue, et al. J Ginseng Res. 2021 Jan;45(1):22-31. PMC7790891, F1
Pathway figure: Regulatory mechanisms of ginsenosides in HUVEC
